# L-histidine,L-cysteine:oxygen [S-(L-histidin-5-yl)-L-cysteine S-oxide-forming]
KEGG reaction R11015

Equation
L-Histidine + L-Cysteine + Oxygen <=> S-(L-Histidin-5-yl)-L-cysteine S-oxide + H2O

Compounds
- H2O (C00001, H2O)
- Oxygen (C00007, O2)
- L-Cysteine (C00097, C3H7NO2S)
- L-Histidine (C00135, C6H9N3O2)
- S-(L-Histidin-5-yl)-L-cysteine S-oxide (C20993, C9H14N4O5S)

Substrate-product pairs
- L-Cysteine / S-(L-Histidin-5-yl)-L-cysteine S-oxide (RC03324)
- L-Histidine / S-(L-Histidin-5-yl)-L-cysteine S-oxide (RC03325)

Enzymes
- L-cysteinyl-L-histidinylsulfoxide synthase (EC 1.14.99.52)

Cross-references
- RHEA: 42679
